Core pathways involved in glioblastoma multiforme
PMC6166529
